UMP biosynthesis via de novo pathway in Zygosaccharomyces bailii

Class: Pyrimidine metabolism

Sub-pathway: UMP from orotate
Step 2 of 2: Orotidine 5'-phosphate decarboxylase, gene URA3, UniProt Q9HFX0, EC 4.1.1.23
  orotidine 5'-phosphate + H(+) = UMP + CO2 [RHEA:11596]
